Triiodothyronine
Balaenoptera physalus, Comparative Toxicogenomics Database, MeSH D014284

Triiodothyronine results in increased activity of protein:
- THRB (PMID 33677245)

Interactions in context:
- Diethylhexyl Phthalate inhibits the reaction [Triiodothyronine results in increased activity of THRB protein] (PMID 33677245)
